monoterpene biosynthesis (part 2 of 2)

Organisms with evidence: Arabidopsis thaliana, Abies grandis, Picea abies, Solanum lycopersicum, Vitis vinifera
Source: PlantCyc 17.0

Steps (part 2 of 2):
5. geranyl pyrophosphate => sabinene + pyrophosphate (EC 4.2.3; RXN-5103)
   enzyme: sabinene synthase [Picea abies], encoded by TPS-Car; evidence: PMID 12602896. Note: A cDNA clone was isolated from young developing shoots and foliage of Norway spruce (Picea abies L. Karst). The cDNA cloned and expressed into E. coli where it was tested for its terpene synthase activity in the presence of geranyl pyrophosphate, (2E,6E)-farnesyl pyrophosphate and geranylgeranyl pyrophosphate. Of the three tested substrates, only geranyl pyrophosphate amounted any detectable product: (+)-3-carene (77.7%), terpinolene (11%), sabinene (5%), β-myrcene (3%), γ-terpinene (1%), (-)-α-pinene (0.9%), (-)-β-phellandrene (0.7%), α-terpinene (0.6%), (4S)-limonene (0.4%).
   enzyme: sabinene synthase [Abies grandis], encoded by g-pin2 (AG11); evidence: PMID 10441373. Note: (-)-Limonene synthase/(-)-α-pinene synthase is primarily involved in the biosynthesis of a range of monoterpenes in Abies grandis (Grand Fir). The monoterpenes detected were (in decreasing amounts): (4S)-limonene (35%), (-)-α-pinene (24%), (-)-β-phellandrene (20%), (-)-β-pinene (11%), sabinene (10%), and several other detected in minor amounts (less than 5%).
   enzyme: sabinene synthase [Arabidopsis thaliana], encoded by AT3G25810
   enzyme: sabinene synthase [Solanum lycopersicum], encoded by MTS2; evidence: PMID 17440821. Note: A cDNA was isolated from Solanum lycopersicum leaves induced after spider mite bite. The cDNA was recombinantly expressed in E.coli and the molecular weight of the protein was determined at 68.7 kDa. The protein was shown to catalyze the conversion of geranyl diphosphate to β-myrcene, (-)-β-phellandrene and sabinene.
   enzyme: (-)-(1S)-sabinene synthase [Arabidopsis thaliana], encoded by TPS-Cin (AT3G25820); evidence: PMID 15299125. Note: The main product of the conversion of geranyl-PP by TPS-Cin is the monoterpene 1,8-cineole (52%). This enzyme is however also able to calalyze the biosynthesis of several additional monoterpenes, albeit in minor quantities: sabinene (14.5%), myrcene (13.3%), β-pinene (7.8%), limonene (4%), α-terpineol (2.4%), α-pinene (1.9%), terpinolene (0.8%) and α-thujene (0.6%).
6. geranyl pyrophosphate => terpinolene + pyrophosphate (EC 4.2.3.113; RXN-5108)
   enzyme: terpinolene synthase [Abies grandis], encoded by f-δsel1 (AG4); evidence: PMID 9442047. Note: δ-Selinene synthase is primarily involved in the biosynthesis of sesquiterpenes in Abies grandis (Grand Fir) but has been shown to produce a range of monoterpenes when incubated in the presence of geranyl diphosphate. Sesquiterpenes detected (in decreasing amounts): (+)-δ-selinene (25.3%), (E,E)-germacrene B (17.4%), guaia-6,9-diene (9.7%), germacrene A (6.7%), (+)-δ-amorphene (6.4%), germacrene C (3.4%), (-)-α-amorphene (2.7%), α-selinene (1.7%), (-)-β-caryophyllene (1.5%), (+)-δ-cadinene (1.4%), (Z,E)-germacrene B (1.3% tentative assignment), seli-3,7(11)-diene (1.2%), (-)-germacrene D (0.8%), α-humulene (0.7%), (S)-β-bisabolene (0.7%), sibirene (0.7%), α-guaiene (0.2%), (+)-α-cadinene (0.2%), α-ylangene (0.1%) and α-copaene (0.1%). Several additional unknown sesquiterpenes were detected in minor amounts (less than 1%). Monoterpenes detected (in decreasing amounts): (4S)-limonene (41.2%), (Z)-β-ocimene (22.4%), β-myrcene (15.1%), terpinolene (9.3%), (E)-β-ocimene (6.0%), α-terpinene (3.6%), γ-terpinene (2.4%) and several others detected in minor amounts (less than 1%).
   enzyme: terpinolene synthase [Abies grandis], encoded by f-γhum (AG5); evidence: PMID 9442047. Note: γ-Humulene synthase is primarily involved in the biosynthesis of sesquiterpenes in Abies grandis (Grand Fir) but has been shown to produce a range of monoterpenes when incubated in the presence of geranyl diphosphate. Sesquiterpenes detected (in decreasing amounts): γ-humulene (28.6%), sibirene (15.1%), longifolene (11.8%), β-himachalene (7.2%), γ-himachalene (5.8%), α-himachalene (4.8%), (S)-β-bisabolene (3.9%), α-longipinene (3.4%), (+)-sativene (3.1%), α-ylangene (2.7%), β-gurjunene (2.0%), (E) γ-bisabolene (1.9%), β-longipinene (1.5%), (E)-β-farnesene (1.3%). A large number of sesquiterpenes produced in small amounts were also detected: α-cubebene (0.9%), (+)-δ-amorphene (0.5%), (-)-α-amorphene (0.5%), β-ylangene (0.3%), longicyclene (0.2%), α-cubebene (0.1%), (-)-β-cubebene (0.1%), α-copaene (0.1%), (Z,E)-germacrene B (0.1%), and cyclosativene (<0.1%). Twenty-six additional sesquiterpenes in amounts below 1% were detected. Monoterpenes detected (in decreasing amounts): (4S)-limonene (65%), terpinolene (21%), β-myrcene (9%), (E)-β-ocimene (5%) and several other detected in minor amounts (less than 1%).
   enzyme: terpinoline synthase [Abies grandis], encoded by g-teo (AG9); evidence: PMID 10441373. Note: Terpinolene synthase is primarily involved in the biosynthesis of a range of monoterpenes in Abies grandis (Grand Fir). The monoterpenes detected were (in decreasing amounts): terpinolene (42%), (-)-α-pinene (18%), (4S)-limonene (11%), (-)-β-pinene (10%), and several other detected in minor amounts (less than 5%).
   enzyme: terpinolene synthase [Picea abies], encoded by TPS-Car; evidence: PMID 12602896. Note: A cDNA clone was isolated from young developing shoots and foliage of Norway spruce (Picea abies L. Karst). The cDNA cloned and expressed into E. coli where it was tested for its terpene synthase activity in the presence of geranyl pyrophosphate, (2E,6E)-farnesyl pyrophosphate and geranylgeranyl pyrophosphate. Of the three tested substrates, only geranyl pyrophosphate amounted any detectable product: (+)-3-carene (77.7%), terpinolene (11%), sabinene (5%), β-myrcene (3%), γ-terpinene (1%), (-)-α-pinene (0.9%), (-)-β-phellandrene (0.7%), α-terpinene (0.6%), (4S)-limonene (0.4%).
   enzyme: α-terpineol synthase [Magnolia grandiflora], encoded by Mg17; evidence: PMID 18467455. Note: A cDNA clone was isolated from young leaves of Magnolia. The gene product of this clone named Mg17, was functionally characterized in vitro. It was shown to be a terpene synthase. This enzyme catalyzed the conversion of GPP into the monoterpene alpha terpineol.
   enzyme: terpinolene synthase [Arabidopsis thaliana], encoded by TPS-Cin (AT3G25820); evidence: PMID 15299125. Note: The main product of the conversion of geranyl-PP by TPS-Cin is the monoterpene 1,8-cineole (52%). This enzyme is however also able to calalyze the biosynthesis of several additional monoterpenes, albeit in minor quantities: sabinene (14.5%), myrcene (13.3%), β-pinene (7.8%), limonene (4%), α-terpineol (2.4%), α-pinene (1.9%), terpinolene (0.8%) and α-thujene (0.6%).
   enzyme: terpinolene synthase [Picea abies], encoded by TPS-Lin; evidence: PMID 15310829. Note: A cDNA clone was isolated from the shoots of Norway spruce (Picea abies L. Karst) seedlings. The cDNA cloned and expressed into E. coli where it was tested for its terpene synthase activity in the presence of geranyl pyrophosphate, (2E,6E)-farnesyl pyrophosphate and geranylgeranyl pyrophosphate. In the presence of geranyl pyrophosphate, the enzyme predominantly catalyzed the formation (-)-linalool (96.6%), a small amount of (+)-linalool (1.6%) and trace amounts of (E)-β-ocimene (1.0%), β-myrcene (0.2%), (+)-3-carene (0.2%), and terpinolene (0.1%).
   follows step 1
7. geranyl pyrophosphate => (+)-camphene + pyrophosphate (EC 4.2.3.116; RXN-8576)
   no enzyme is linked to this step in the database
8. geranyl pyrophosphate + H2O => 1,8-cineole + pyrophosphate (EC 4.2.3.108; RXN-12980)
   enzyme: 1,8-cineole synthase [Arabidopsis thaliana], encoded by TPS-Cin (AT3G25820); evidence: PMID 15299125. Note: The main product of the conversion of geranyl-PP by TPS-Cin is the monoterpene 1,8-cineole (52%). This enzyme is however also able to calalyze the biosynthesis of several additional monoterpenes, albeit in minor quantities: sabinene (14.5%), myrcene (13.3%), β-pinene (7.8%), limonene (4%), α-terpineol (2.4%), α-pinene (1.9%), terpinolene (0.8%) and α-thujene (0.6%).
9. geranyl pyrophosphate => (Z)-β-ocimene + pyrophosphate (EC 4.2.3.gx; RXN-5123)
   enzyme: (Z)-β-ocimene synthase [Abies grandis], encoded by f-δsel1 (AG4); evidence: PMID 9442047. Note: δ-Selinene synthase is primarily involved in the biosynthesis of sesquiterpenes in Abies grandis (Grand Fir) but has been shown to produce a range of monoterpenes when incubated in the presence of geranyl diphosphate. Sesquiterpenes detected (in decreasing amounts): (+)-δ-selinene (25.3%), (E,E)-germacrene B (17.4%), guaia-6,9-diene (9.7%), germacrene A (6.7%), (+)-δ-amorphene (6.4%), germacrene C (3.4%), (-)-α-amorphene (2.7%), α-selinene (1.7%), (-)-β-caryophyllene (1.5%), (+)-δ-cadinene (1.4%), (Z,E)-germacrene B (1.3% tentative assignment), seli-3,7(11)-diene (1.2%), (-)-germacrene D (0.8%), α-humulene (0.7%), (S)-β-bisabolene (0.7%), sibirene (0.7%), α-guaiene (0.2%), (+)-α-cadinene (0.2%), α-ylangene (0.1%) and α-copaene (0.1%). Several additional unknown sesquiterpenes were detected in minor amounts (less than 1%). Monoterpenes detected (in decreasing amounts): (4S)-limonene (41.2%), (Z)-β-ocimene (22.4%), β-myrcene (15.1%), terpinolene (9.3%), (E)-β-ocimene (6.0%), α-terpinene (3.6%), γ-terpinene (2.4%) and several others detected in minor amounts (less than 1%).
10. geranyl pyrophosphate => β-myrcene + pyrophosphate (EC 4.2.3.15; RXN-5110)
   enzyme: myrcene synthase [Abies grandis], encoded by f-δsel1 (AG4); evidence: PMID 9442047. Note: δ-Selinene synthase is primarily involved in the biosynthesis of sesquiterpenes in Abies grandis (Grand Fir) but has been shown to produce a range of monoterpenes when incubated in the presence of geranyl diphosphate. Sesquiterpenes detected (in decreasing amounts): (+)-δ-selinene (25.3%), (E,E)-germacrene B (17.4%), guaia-6,9-diene (9.7%), germacrene A (6.7%), (+)-δ-amorphene (6.4%), germacrene C (3.4%), (-)-α-amorphene (2.7%), α-selinene (1.7%), (-)-β-caryophyllene (1.5%), (+)-δ-cadinene (1.4%), (Z,E)-germacrene B (1.3% tentative assignment), seli-3,7(11)-diene (1.2%), (-)-germacrene D (0.8%), α-humulene (0.7%), (S)-β-bisabolene (0.7%), sibirene (0.7%), α-guaiene (0.2%), (+)-α-cadinene (0.2%), α-ylangene (0.1%) and α-copaene (0.1%). Several additional unknown sesquiterpenes were detected in minor amounts (less than 1%). Monoterpenes detected (in decreasing amounts): (4S)-limonene (41.2%), (Z)-β-ocimene (22.4%), β-myrcene (15.1%), terpinolene (9.3%), (E)-β-ocimene (6.0%), α-terpinene (3.6%), γ-terpinene (2.4%) and several others detected in minor amounts (less than 1%).
   enzyme: myrcene synthase [Abies grandis], encoded by f-γhum (AG5); evidence: PMID 9442047. Note: γ-Humulene synthase is primarily involved in the biosynthesis of sesquiterpenes in Abies grandis (Grand Fir) but has been shown to produce a range of monoterpenes when incubated in the presence of geranyl diphosphate. Sesquiterpenes detected (in decreasing amounts): γ-humulene (28.6%), sibirene (15.1%), longifolene (11.8%), β-himachalene (7.2%), γ-himachalene (5.8%), α-himachalene (4.8%), (S)-β-bisabolene (3.9%), α-longipinene (3.4%), (+)-sativene (3.1%), α-ylangene (2.7%), β-gurjunene (2.0%), (E) γ-bisabolene (1.9%), β-longipinene (1.5%), (E)-β-farnesene (1.3%). A large number of sesquiterpenes produced in small amounts were also detected: α-cubebene (0.9%), (+)-δ-amorphene (0.5%), (-)-α-amorphene (0.5%), β-ylangene (0.3%), longicyclene (0.2%), α-cubebene (0.1%), (-)-β-cubebene (0.1%), α-copaene (0.1%), (Z,E)-germacrene B (0.1%), and cyclosativene (<0.1%). Twenty-six additional sesquiterpenes in amounts below 1% were detected. Monoterpenes detected (in decreasing amounts): (4S)-limonene (65%), terpinolene (21%), β-myrcene (9%), (E)-β-ocimene (5%) and several other detected in minor amounts (less than 1%).
   enzyme: myrcene synthase [Arabidopsis thaliana], encoded by TPS10 (AT2G24210); evidence: PMID 10700382. Note: Partial protein lacking the first 36 amino acids of the polypeptide. These 36 acids are postulated to be part of the targeting signal. Therefore the truncation does not affect the mature protein studied in E.coli. β-Myrcene is the main conversion product catalyzed by TPS10 (56%), followed by (E)-β-ocimene (20%) and minor amounts of cyclic monoterpenes (each less than 5%): limonene, 2-carene and tricyclene.
   enzyme: myrcene synthase [Picea abies], encoded by TPS-Car; evidence: PMID 12602896. Note: A cDNA clone was isolated from young developing shoots and foliage of Norway spruce (Picea abies L. Karst). The cDNA cloned and expressed into E. coli where it was tested for its terpene synthase activity in the presence of geranyl pyrophosphate, (2E,6E)-farnesyl pyrophosphate and geranylgeranyl pyrophosphate. Of the three tested substrates, only geranyl pyrophosphate amounted any detectable product: (+)-3-carene (77.7%), terpinolene (11%), sabinene (5%), β-myrcene (3%), γ-terpinene (1%), (-)-α-pinene (0.9%), (-)-β-phellandrene (0.7%), α-terpinene (0.6%), (4S)-limonene (0.4%).
   enzyme: myrcene synthase [Arabidopsis thaliana], encoded by AT3G25810
   enzyme: myrcene synthase [Picea abies], encoded by TPS-Pin; evidence: PMID 15310829. Note: A cDNA clone was isolated from the shoots of Norway spruce (Picea abies L. Karst) seedlings. The cDNA cloned and expressed into E. coli where was tested for its terpene synthase activity in the presence of geranyl pyrophosphate, (2E,6E)-farnesyl pyrophosphate and geranylgeranyl pyrophosphate. Of the three tested substrates, only geranyl pyrophosphate amounted any detectable product. The enzyme predominantly catalyzed the formation (-)-β-pinene (57.1%), (-)-α-pinene (27.4%), (-)-β-phellandrene (11%), β-myrcene (2.1%), and trace amounts of (4R)-limonene (0.7%), (+)-α-pinene (0.7%), (+)-β-pinene (0.6%), (4S)-limonene (0.4%).
   enzyme: myrcene synthase [Picea abies], encoded by TPS-Lim; evidence: PMID 15310829. Note: A cDNA clone was isolated from the shoots of Norway spruce (Picea abies L. Karst) seedlings. The cDNA cloned and expressed into E. coli where it was tested for its terpene synthase activity in the presence of geranyl pyrophosphate, (2E,6E)-farnesyl pyrophosphate and geranylgeranyl pyrophosphate. In the presence of geranyl pyrophosphate, the enzyme predominantly catalyzed the formation (4S)-limonene (87.8%) with small amount of β-myrcene (5.2%), (-)-α-pinene (4.4%), (4R)-limonene (2.1%), and (-)-β-pinene (0.5%).
   enzyme: myrcene synthase [Abies grandis], encoded by g-myr; evidence: PMID 9268308. Note: A cDNA clone was isolated from the stem tissue of Grand fir (Abies grandis) saplings. The cDNA cloned and expressed into E. coli where was tested for its terpene synthase activity in the presence of geranyl pyrophosphate, (2E,6E)-farnesyl pyrophosphate and geranylgeranyl pyrophosphate. Of the three tested substrates, only geranyl pyrophosphate amounted any detectable product. The enzyme catalyzed the formation of a single compound: β-myrcene.
   enzyme: β-myrcene synthase [Solanum lycopersicum], encoded by MTS2; evidence: PMID 17440821. Note: A cDNA was isolated from Solanum lycopersicum leaves induced after spider mite bite. The cDNA was recombinantly expressed in E.coli and the molecular weight of the protein was determined at 68.7 kDa. The protein was shown to catalyze the conversion of geranyl diphosphate to β-myrcene, (-)-β-phellandrene and sabinene.
   enzyme: myrcene synthase [Arabidopsis thaliana], encoded by TPS-Cin (AT3G25820); evidence: PMID 15299125. Note: The main product of the conversion of geranyl-PP by TPS-Cin is the monoterpene 1,8-cineole (52%). This enzyme is however also able to calalyze the biosynthesis of several additional monoterpenes, albeit in minor quantities: sabinene (14.5%), myrcene (13.3%), β-pinene (7.8%), limonene (4%), α-terpineol (2.4%), α-pinene (1.9%), terpinolene (0.8%) and α-thujene (0.6%).
   enzyme: myrcene synthase [Picea abies], encoded by TPS-Lin; evidence: PMID 15310829. Note: A cDNA clone was isolated from the shoots of Norway spruce (Picea abies L. Karst) seedlings. The cDNA cloned and expressed into E. coli where it was tested for its terpene synthase activity in the presence of geranyl pyrophosphate, (2E,6E)-farnesyl pyrophosphate and geranylgeranyl pyrophosphate. In the presence of geranyl pyrophosphate, the enzyme predominantly catalyzed the formation (-)-linalool (96.6%), a small amount of (+)-linalool (1.6%) and trace amounts of (E)-β-ocimene (1.0%), β-myrcene (0.2%), (+)-3-carene (0.2%), and terpinolene (0.1%).
   enzyme: myrcene synthase//(E)-beta-ocimene synthase [Arabidopsis thaliana], encoded by AT3G25830
   enzyme: myrcene synthase [Picea abies], encoded by TPS-Myr; evidence: PMID 15310829. Note: A cDNA clone was isolated from the shoots of Norway spruce (Picea abies L. Karst) seedlings. The cDNA cloned and expressed into E. coli where it was tested for its terpene synthase activity in the presence of geranyl pyrophosphate, (2E,6E)-farnesyl pyrophosphate and geranylgeranyl pyrophosphate. Of the three tested substrates, only geranyl pyrophosphate amounted any detectable product. The enzyme catalyzed the formation of a single compound: β-myrcene.

Genes (24): g-lim1, g-pin1, g-teo, g-pin2, AT3G25810, TPS-Pin, TPS-Lim, g-βphe, TPS-Cin, f-δsel1, f-γhum, LC, TPS10, TPS-Car, FES, g-cam, TPS03, TPS02, TPS-Lin, AT3G25830, MTS2, Mg17, g-myr, TPS-Myr
